Candidate Homo sapiens genes, from OCR of the figure and alias matching: HPR, PGP, AGXT

Caption: Compared with photoautotrophy, the expression changes of photorespiration biosynthesis pathway in mixotrophy. Numbers in the blue squares were expression changes that expressed in log2FCa. For genes with multiple isoforms, the isoform with the highest FPKM was selected to represent each gene. GK glycerate kinase, PGP phosphoglycolate phosphatase, GO glycolate oxidase, GGAT glutamate-glyoxylate aminotransferase, GlyA glycine hydroxymethyltransferase, AGXT serine-pyruvate transaminase, HPR hydroxypyruvate reductase, G3P glyceraldehyde 3-phosphate, RuBP ribulose-1,5bisphosphate
Paper: Investigation of carbon and energy metabolic mechanism of mixotrophy in Chromochloris zofingiensis. Zhao Zhang, et al. Biotechnol Biofuels. 2021;14:36. PMC7863362, F4
Pathway figure: Compared with photoautotrophy, the expression changes of photorespiration biosynthesis pathway in mixotrophy
